Mitogens
organism not stated, Comparative Toxicogenomics Database, MeSH D008934

Effects on cell and tissue processes:
- [Amphotericin B co-treated with CAT co-treated with Ibuprofen] promotes the reaction [Mitogens results in increased cell population proliferation], in T-Lymphocytes (PMID 10760945)
- Amphotericin B inhibits the reaction [Mitogens results in increased cell population proliferation], in T-Lymphocytes (PMID 10760945)
- CAT inhibits the reaction [Amphotericin B inhibits the reaction [Mitogens results in increased cell population proliferation]], in T-Lymphocytes (PMID 10760945)
- Ibuprofen inhibits the reaction [Amphotericin B inhibits the reaction [Mitogens results in increased cell population proliferation]], in T-Lymphocytes (PMID 10760945)
- Leflunomide inhibits the reaction [Mitogens results in increased cell population proliferation], in T-Lymphocytes, Cells, Cultured (PMID 7871569)
- Mercaptoethanol inhibits the reaction [Amphotericin B inhibits the reaction [Mitogens results in increased cell population proliferation]], in T-Lymphocytes (PMID 10760945)
- Mitogens results in increased cell population proliferation, in T-Lymphocytes (PMID 10760945)
- Mitogens results in increased cell population proliferation, in T-Lymphocytes, Cells, Cultured (PMID 7871569)
- 2-oxothiazolidine-4-carboxylic acid promotes the reaction [Mitogens results in increased lymphocyte activation], in Lymphocytes, Cells, Cultured (PMID 3595735)
- Mercaptoethanol promotes the reaction [Mitogens results in increased lymphocyte activation], in Lymphocytes, Cells, Cultured (PMID 3595735)
- Mitogens results in increased lymphocyte activation, in Lymphocytes, Cells, Cultured (PMID 3595735)
